# hsa-miR-4639-3p

Organism: Mus musculus
Source: miRTarBase
Content: experimentally tested microRNA to target interactions; genes are those of the organism named

Weak evidence from HITS-CLIP聽, PMID 24038734 (2):
Mc2r Mta3
